ARV1 (SGD:S000004232)
Organism: Saccharomyces cerevisiae S288C
Type: Gene Ontology causal activity model

Annotated activities:
- ARV1 acts in sphingolipid biosynthetic process [mutant phenotype: PMID 18287539]
- ARV1 acts in sterol import [mutant phenotype: PMID 11063737]
- ARV1 acts in intracellular sterol transport [mutant phenotype: PMID 15173322]
- ARV1 acts in ER to Golgi ceramide transport [mutant phenotype: PMID 18287539]
- ARV1 acts in GPI anchor biosynthetic process [mutant phenotype: PMID 18287539]
- ARV1 acts in regulation of plasma membrane sterol distribution [mutant phenotype: PMID 23668914]
- ARV1 acts in endocytosis [mutant phenotype: PMID 15173322]
- ARV1 has zinc ion binding [automatically integrated combinatorial: PMID 30358795]
Other statements:
- ARV1 (located in Golgi apparatus) [direct assay: PMID 12145310]
- ARV1 (located in cortical endoplasmic reticulum) [direct assay: PMID 23668914]
- ARV1 (located in endoplasmic reticulum) [direct assay: PMID 12145310]